Organism: Plasmodium falciparum 3D7
Source: Malaria Parasite Metabolic Pathways (MPMP)

Roles in the map and the genes that fill them:
- actin: PF3D7_1246200 (actin I)
- distribution and morphology protein: PF3D7_0111900 (mitochondrial distribution and morphology protein, putative)
- Drp1: PF3D7_1037500 (dynamin-like protein)
- Drp1 adaptor: PF3D7_1434500 (dynein-related AAA-type ATPase, putative)
- Dynamin: PF3D7_1145400 (dynamin-like protein)
- Dynamin: PF3D7_1218500 (dynamin-like protein, putative)
- formin 2: PF3D7_1219000
- myosin B: PF3D7_0503600
- Spire 1C: PF3D7_0201700 (DnaJ protein, putative)
- VPS13: PF3D7_1346400 (vps13 domain-containing protein, putativ)

This is the pathway Mitochondrial dynamics: overview of molecular mechanisms

Category: Physiology > Mitochondrial functions
